ERC2-RIMS1-UNC13B complex
Organism: Rattus norvegicus
Source: CORUM 5.0

Subunits:
- Erc2
- Rims1
- Unc13b